# 3-deoxy-D-glycero-D-galacto-nononate 9-phosphate synthase
KEGG ortholog K21279
EC: 2.5.1.132

Reactions catalysed:
Phosphoenolpyruvate + D-Mannose 6-phosphate + H2O <=> 3-Deoxy-D-glycero-D-galacto-non-2-ulopyranosonate 9-phosphate + Orthophosphate (R11439)

Pathways:
O-Antigen nucleotide sugar biosynthesis (map00541)
Metabolic pathways (map01100)
Biosynthesis of nucleotide sugars (map01250)

Modules:
CMP-KDN biosynthesis, Man-6P => CMP-KDN (M00954)

Functional classification:
Enzymes > 2. Transferases > 2.5  Transferring alkyl or aryl groups, other than methyl groups > 2.5.1  Transferring alkyl or aryl groups, other than methyl groups (only sub-subclass identified to date) > 2.5.1.132  3-deoxy-D-glycero-D-galacto-nonulopyranosonate 9-phosphate synthase

Cross-references:
COG: COG2089

References:
Wang L et al. Human symbiont Bacteroides thetaiotaomicron synthesizes 2-keto-3-deoxy-D-glycero-D- galacto-nononic acid (KDN). Chem Biol 15:893-7 (2008) doi:10.1016/j.chembiol.2008.08.005
